Protein STE12 (STE12, YHR084W, UniProt P13574)

Organism: Saccharomyces cerevisiae S288C
General function: transcription, DNA-templated
Specific function: Binds to the DNA sequence mediating pheromone induction (called the pheromone response element = PRE) which is found in the upstream control region of several a-, alpha- and haploid-specific genes. Involved in mating of haploids and in pseudohyphae formation in diploids.

Pathways
Stress-activated signalling pathways: pheromone stress test 1 (PW012843); Stress-activated signalling pathways: starvation test 1 (PW003483)

Gene Ontology
Function: conjugation with cellular fusion; negative regulation of transcription from RNA polymerase II promoter by pheromones; positive regulation of transcription from RNA polymerase II promoter by pheromones; transcription, DNA-templated; nucleus; invasive growth in response to glucose limitation; pseudohyphal growth; DNA binding; nucleoplasm; Ste12p-Dig1p-Dig2p complex; Tec1p-Ste12p-Dig1p complex; transcription factor activity, sequence-specific DNA binding